Reaction: L-Tryptophan + O2 <-> Formylkynurenine (SABIO-RK)

Branchiostoma floridae: indoleamine 2,3-dioxygenase (EC 1.13.11.52).
  - O2 + L-Tryptophan => Formylkynurenine; rate law Michaelis-Menten; recombinant; pH 7.5, 37 °C; concentration(L-Tryptophan) 0.0002 to 0.027 M, Km(L-Tryptophan) 0.0554 ± 0.0049 M, kcat 1.377 ± 0.08833 s^-1, kcat/Km(L-Tryptophan) 25 M^-1 s^-1
Monosiga brevicollis: tryptophan 2,3-dioxygenase (EC 1.13.11.11).
  - O2 + L-Tryptophan => Formylkynurenine; rate law Michaelis-Menten; recombinant; pH 8, 37 °C; concentration(L-Tryptophan) 0.0001 to 0.00325 M, kcat/Km(L-Tryptophan) 3.083e+04 M^-1 s^-1, Km(L-Tryptophan) 0.0002765 ± 6.1e-06 M, kcat 8.513 ± 0.05 s^-1
Monosiga brevicollis: indoleamine 2,3-dioxygenase (EC 1.13.11.52).
  - L-Tryptophan + O2 => Formylkynurenine; rate law Michaelis-Menten; recombinant; pH 7, 37 °C; Km(L-Tryptophan) 0.04274 ± 0.001245 M, kcat 2.355 ± 0.04667 s^-1, concentration(L-Tryptophan) 0.0005 to 0.027 M, kcat/Km(L-Tryptophan) 55 M^-1 s^-1
Nematostella vectensis: indoleamine 2,3-dioxygenase (EC 1.13.11.52).
  - O2 + L-Tryptophan => Formylkynurenine; rate law Michaelis-Menten; recombinant; pH 7.5, 37 °C; kcat 1 ± 0.01667 s^-1, kcat/Km(L-Tryptophan) 311.7 M^-1 s^-1, concentration(L-Tryptophan) 0.0005 to 0.017 M, Km(L-Tryptophan) 0.0032 ± 0.0002 M
Sulculus diversicolor: indoleamine 2,3-dioxygenase (EC 1.13.11.52), MIP-I (Q6F3I3). Source: Efficient tryptophan-catabolizing activity is consistently conserved through evolution of TDO enzymes, but not IDO enzymes (PMID 25702628).
  - L-Tryptophan + O2 => Formylkynurenine; cofactor Heme; rate law Michaelis-Menten; recombinant; pH 7, 37 °C; Km(L-Tryptophan) 0.0299 ± 0.0046 M, kcat/Km(L-Tryptophan) 18.33 M^-1 s^-1, kcat 0.5367 ± 0.05 s^-1, concentration(L-Tryptophan) 0.0005 to 0.027 M